Rab21 (MGI:MGI:894308)
GO-CAM causal activity model. Organism: Mus musculus.

Annotated activities:
- Rab21 has protein binding; input Srpx [PMID 19368996]